Organism: Yersinia pestis

Sub-pathway: D-glyceraldehyde 3-phosphate and glycerone phosphate from D-glucose
Step 2 of 4: Glucose-6-phosphate isomerase, gene pgi (YPO3718), UniProt Q8ZAS2, EC 5.3.1.9
  alpha-D-glucose 6-phosphate = beta-D-fructose 6-phosphate [RHEA:11816]
  Location: Cytoplasm
  Function: Catalyzes the reversible isomerization of glucose-6-phosphate to fructose-6-phosphate.
  Evidence for the pathway: by sequence model
Step 3 of 4: ATP-dependent 6-phosphofructokinase, gene pfkA (YPO0078), UniProt Q8ZJL6, EC 2.7.1.11
  beta-D-fructose 6-phosphate + ATP = beta-D-fructose 1,6-bisphosphate + ADP + H(+) [RHEA:16109]
  Cofactors: Mg(2+)
  Regulation: Allosterically activated by ADP and other diphosphonucleosides, and allosterically inhibited by phosphoenolpyruvate.
  Location: Cytoplasm
  Evidence for the pathway: by sequence model

Sub-pathway: D-glyceraldehyde 3-phosphate from glycerone phosphate
Step 1 of 1: Triosephosphate isomerase, gene tpiA (YPO0085), UniProt Q8ZJK9, EC 5.3.1.1
  D-glyceraldehyde 3-phosphate = dihydroxyacetone phosphate [RHEA:18585]
  Location: Cytoplasm
  Evidence for the pathway: by sequence model

Sub-pathway: pyruvate from D-glyceraldehyde 3-phosphate
Step 2 of 5: Phosphoglycerate kinase, gene pgk (YPO0921), UniProt Q8ZHH3, EC 2.7.2.3
  (2R)-3-phosphoglycerate + ATP = (2R)-3-phospho-glyceroyl phosphate + ADP [RHEA:14801]
  Location: Cytoplasm
  Evidence for the pathway: by sequence model
Step 3 of 5: 2,3-bisphosphoglycerate-dependent phosphoglycerate mutase, gene gpmA (YPO1133), UniProt Q8ZGY5, EC 5.4.2.11
  (2R)-2-phosphoglycerate = (2R)-3-phosphoglycerate [RHEA:15901]
  Evidence for the pathway: by sequence model
Step 3 of 5: Probable phosphoglycerate mutase GpmB, gene gpmB (YPO0455), UniProt Q8ZIP0, EC 5.4.2.-
  (2R)-2-phosphoglycerate = (2R)-3-phosphoglycerate [RHEA:15901]
  Evidence for the pathway: by sequence model
Step 3 of 5: 2,3-bisphosphoglycerate-independent phosphoglycerate mutase, gene gpmI (YPO0064), UniProt Q8ZJN0, EC 5.4.2.12
  (2R)-2-phosphoglycerate = (2R)-3-phosphoglycerate [RHEA:15901]
  Cofactors: Mn(2+)
  Evidence for the pathway: by sequence model
Step 4 of 5: Enolase, gene eno (YPO3376), UniProt Q8ZBN2, EC 4.2.1.11
  (2R)-2-phosphoglycerate = phosphoenolpyruvate + H2O [RHEA:10164]
  Cofactors: Mg(2+)
  Location: Cytoplasm. Secreted. Cell surface
  Evidence for the pathway: by sequence model

Pathway: glycolysis (carbohydrate degradation) in Yersinia pestis.
